Galactose metabolism in Acinetobacter baumannii AYE
Subsystem of iCN718, a genome-scale metabolic model of Acinetobacter baumannii AYE. It holds 2 reactions and 3 genes.

- D-Glucose 1-phosphate + H+ + UTP C9H11N2O15P3 ⇌ Diphosphate + UDPglucose in the cytosol. UTP-glucose-1-phosphate uridylyltransferase (irreversible) (EC 2.7.7.9, 2.7.7.64), encoded by ABAYE_RS18870. Rhea 19889, 19892; KEGG R00289; MetaNetX MNXR143121.
- UDPglucose ⇌ UDPgalactose in the cytosol. UDPglucose 4-epimerase (EC 5.1.3.2), encoded by ABAYE_RS08155 or ABAYE_RS18875. Rhea 22170, 22168; KEGG R00291; MetaNetX MNXR143428.